Galactose metabolism in Pediococcus pentosaceus (strain ATCC 25745 / CCUG 21536 / LMG 10740 / 183-1w)

Class: Carbohydrate metabolism

Member: Galactose-1-phosphate uridylyltransferase, gene galT (PEPE_0208), UniProt Q03HL3, EC 2.7.7.12
  alpha-D-galactose 1-phosphate + UDP-alpha-D-glucose = alpha-D-glucose 1-phosphate + UDP-alpha-D-galactose [RHEA:13989]
  Location: Cytoplasm
  Evidence for the pathway: by sequence model
